Pathway: GDP-alpha-D-mannose biosynthesis
Organism: Rattus norvegicus (Rat)

Class: Nucleotide-sugar biosynthesis

Sub-pathway: alpha-D-mannose 1-phosphate from D-fructose 6-phosphate
Step 1 of 2: Mannose-6-phosphate isomerase, gene Mpi, UniProt Q68FX1, EC 5.3.1.8
  D-mannose 6-phosphate = D-fructose 6-phosphate [RHEA:12356]
  Cofactors: Zn(2+)
  Location: Cytoplasm
  Function: Isomerase that catalyzes the interconversion of fructose-6-P and mannose-6-P and has a critical role in the supply of D-mannose derivatives required for many eukaryotic glycosylation reactions.
